Curated chemical-gene interactions, Comparative Toxicogenomics Database
Organism: Rattus norvegicus

Interactions in context:
- the compound inhibits the reaction [Paraquat results in decreased expression of CAT protein] (PMID 32020686)
- the compound inhibits the reaction [Paraquat results in increased expression of IL1B protein] (PMID 32020686)
- the compound inhibits the reaction [Paraquat results in increased expression of IL6 protein] (PMID 32020686)
- the compound inhibits the reaction [Paraquat results in increased phosphorylation of RELA protein] (PMID 32020686)
- the compound inhibits the reaction [Paraquat results in increased expression of TNF protein] (PMID 32020686)

Effects on cell and tissue processes:
- the compound inhibits the reaction [Paraquat results in increased inflammatory response], in Lung (PMID 32020686)
- the compound inhibits the reaction [[Paraquat affects lipid catabolic process] which results in increased abundance of Malondialdehyde], in Lung (PMID 32020686)

Compound: embelin (MeSH C010945)
